IL33R (interleukin 1 receptor-like 1)
Signalling relations curated in SPIKE. Organism: Homo sapiens.

- Interacts with: IL33 (Y2H) [PMID 16286016, 17145710]; IRAK4 (Y2H) [PMID 17145710]; TRAF6 (Y2H) [PMID 16286016, 17145710]; MYD88 (Y2H) [PMID 17145710]